An enzyme

[Reaction]
(1) enterobactin + H2O = N-(2,3-dihydroxybenzoyl)-L-serine trimer
(2) triglucosyl-enterobactin + H2O = triglucosyl-(2,3-dihydroxybenzoylserine)3
(3) diglucosyl-enterobactin + H2O = diglucosyl-(2,3-dihydroxybenzoylserine)3
(4) monoglucosyl-enterobactin + H2O = monoglucosyl-(2,3-dihydroxybenzoylserine)3

[Reactions in KEGG]
Enterochelin + H2O <=> N-(2,3-Dihydroxybenzoyl)-L-serine trimer (R12473)
Triglucosyl-enterobactin + H2O <=> Triglucosyl-(2,3-dihydroxybenzoylserine)3 (R12474)
Diglucosyl-enterobactin + H2O <=> Diglucosyl-(2,3-dihydroxybenzoylserine)3 (R12475)
Monoglucosyl-enterobactin + H2O <=> Monoglucosyl-(2,3-dihydroxybenzoylserine)3 (R12476)

[Substrates]
enterobactin; H2O; triglucosyl-enterobactin; diglucosyl-enterobactin; monoglucosyl-enterobactin

[Products]
N-(2,3-dihydroxybenzoyl)-L-serine trimer; triglucosyl-(2,3-dihydroxybenzoylserine)3; diglucosyl-(2,3-dihydroxybenzoylserine)3; monoglucosyl-(2,3-dihydroxybenzoylserine)3

This enzyme is apo-salmochelin esterase.
EC 3.1.1.107
Class: Hydrolases > Acting on ester bonds > Carboxylic-ester hydrolases
Systematic name: apo-salmochelin esterase
Also called: iroE (gene name)

[Comment]
This bacterial enzyme is present in pathogenic Salmonella species, uropathogenic and avian pathogenic Escherichia coli strains, and certain Klebsiella strains. Unlike EC 3.1.1.108, iron(III)-enterobactin esterase, which acts only on enterobactin, this enzyme can also act on the C-glucosylated forms known as salmochelins. Unlike EC 3.1.1.109, iron(III)-salmochelin esterase (IroD), IroE prefers apo siderophores as substrates, and is assumed to act before the siderophores are exported out of the cell. It hydrolyses the trilactone only once, producing linearized trimers.

[Orthologs]
apo-salmochelin esterase (iroE, K23721)

[History]
EC 3.1.1.107 created 2019

[References]
Lin H et al. In vitro characterization of salmochelin and enterobactin trilactone hydrolases IroD, IroE, and Fes. J Am Chem Soc 127:11075-84 (2005) PMID:16076215
